Organism: Synechocystis sp. (strain ATCC 27184 / PCC 6803 / Kazusa)

Member: Probable succinate-semialdehyde dehydrogenase [NADP(+)], gene gabD (slr0370), UniProt Q55585, EC 1.2.1.79
  succinate semialdehyde + NADP(+) + H2O = succinate + NADPH + 2 H(+) [RHEA:13213]

Pathway: 4-aminobutanoate degradation (amino-acid degradation) in Synechocystis sp. (strain ATCC 27184 / PCC 6803 / Kazusa).
